Pathway figure: Transcriptomic responses of Saccharomyces boulardii to the germ-free mouse gut
Paper: Transcriptomic responses of Saccharomyces boulardii to the germ-free mouse gut. Genan Wang, et al. BMC Genomics. 2026;27(NA). PMC13019936, F7

Caption: Pathways that Sb utilizes when colonizing the germ-free cecum and colon
